fatty acid biosynthesis initiation (type II) (MetaCyc pathway; reactions matched in BKMS-react)

1. malonyl-CoA + an [acyl-carrier protein] = CoA + a malonyl-[acyl-carrier protein]
   enzyme:  (EC 2.3.1); [acyl-carrier-protein] S-malonyltransferase (EC 2.3.1.39) [Homo sapiens MCAT, FASN; Mus musculus Mcat, Fasn; Saccharomyces cerevisiae S288C MCT1, FAS1; Escherichia coli K-12 fabD; Bacillus subtilis subsp. subtilis str. 168 fabD, pksC, pksE]; fatty-acid synthase system (EC 2.3.1.85) [Homo sapiens FASN; Mus musculus Fasn]; fatty-acyl-CoA synthase system (EC 2.3.1.86) [Saccharomyces cerevisiae S288C FAS1, FAS2]
   note: natural substrates
   ids: KEGG R01626; MetaCyc MALONYL-COA-ACP-TRANSACYL-RXN; SABIO-RK 1767; BRENDA BR44039
2. acetyl-CoA + a malonyl-[acyl-carrier protein] = an acetoacetyl-[acyl-carrier protein] + CoA + CO2
   enzyme: beta-ketoacyl-[acyl-carrier-protein] synthase III (EC 2.3.1.180) [Escherichia coli K-12 fabH; Arabidopsis thaliana At1g62640; Bacillus subtilis subsp. subtilis str. 168 fabHA, fabHB]; branched-chain beta-ketoacyl-[acyl-carrier-protein] synthase (EC 2.3.1.300) [Bacillus subtilis subsp. subtilis str. 168 fabHA, fabHB]
   note: natural substrates
   ids: MetaCyc 2.3.1.180-RXN; BRENDA BR48666
3. acetyl-CoA + [carboxyl-carrier protein dimer]-N6-carboxybiotinyl-L-lysine = malonyl-CoA + [biotin carboxyl-carrier-protein dimer]-N6-biotinyl-L-lysine
   enzyme: acetyl-CoA carboxytransferase (EC 2.1.3.15) [Escherichia coli K-12 accA, accD; Arabidopsis thaliana CAC3, accD; Bacillus subtilis subsp. subtilis str. 168 accA, accD]
   note: natural substrates, protein
   ids: MetaCyc RXN0-5055
Gene names in square brackets are Swiss-Prot proteins with that EC number.